# Natriuretic peptides B (gene NPPB, UniProt P16860, HMDBP02137); also called BNP(1-28), BNP(1-29), BNP(1-30), BNP(1-32), BNP(2-31), BNP(3-29), BNP(3-30), BNP(3-32), BNP(4-27), BNP(4-29), BNP(4-30), BNP(4-31), BNP(4-32), BNP(5-29), BNP(5-31), BNP(5-32), BNP-32, Brain natriuretic peptide 32, Gamma-brain natriuretic peptide

Organism: Homo sapiens
Type: enzyme
Location: Secreted
General function: Involved in hormone activity
Specific function: Cardiac hormone which may function as a paracrine antifibrotic factor in the heart. Also plays a key role in cardiovascular homeostasis through natriuresis, diuresis, vasorelaxation, and inhibition of renin and aldosterone secretion. Specifically binds and stimulates the cGMP production of the NPR1 receptor. Binds the clearance receptor NPR3
Domains: ANP (PF00212)

## Associated metabolites
Aldosterone; Water; Testosterone; 8-Hydroxycarvedilol (PMID 11206715, 11401111, 14692707, 15325927, 15864245)

## Gene Ontology
Component: extracellular region
Function: hormone activity; binding; protein binding; receptor binding

## References
PMID 15489334, PMID 16710414, PMID 1672777, PMID 2597152, PMID 2522777, PMID 2138890, PMID 2136732, PMID 19808300, PMID 16870210